EC 1.4.1.2: glutamate dehydrogenase

Reaction catalysed:
- L-glutamate + NAD(+) + H2O = 2-oxoglutarate + NH4(+) + NADH + H(+)
Other names: glutamic dehydrogenase
Class: Oxidoreductases (EC 1.-.-.-) > Acting on the CH-NH2 group of donors (EC 1.4.-.-) > With NAD(+) or NADP(+) as acceptor (EC 1.4.1.-)
Rhea reactions: L-glutamate + NAD(+) + H2O = 2-oxoglutarate + NH4(+) + NADH + H(+) (RHEA:15133)
Pathways recorded on its proteins:
- Amino-acid degradation; L-glutamate degradation via hydroxyglutarate pathway; crotonoyl-CoA from L-glutamate (2)

Swiss-Prot proteins (26 in 25 organisms):
- Achlya klebsiana: P41755
- Bacillus subtilis (strain 168): rocG (P39633), gudB (P50735)
- Bacteroides fragilis (strain YCH46): gdhB (P94316)
- Clostridioides difficile (Peptoclostridium difficile): gluD (P27346)
- Clostridium symbiosum (Bacteroides symbiosus): gdh (P24295)
- Dictyostelium discoideum (Social amoeba): glud2 (Q54VI3)
- Halobacterium salinarum (Halobacterium halobium): gdhX (P29051)
- Halomonas elongata (strain ATCC 33173 / DSM 2581 / NBRC 15536 / NCIMB 2198 / 1H9): gdh (E1V4J5)
- Mycobacterium tuberculosis (strain ATCC 25618 / H37Rv): gdh (O53203)
- Mycolicibacterium smegmatis (strain ATCC 700084 / mc(2)155) (Mycobacterium smegmatis): gdh (A0R1C2)
- Neurospora crassa (strain ATCC 24698 / 74-OR23-1A / CBS 708.71 / DSM 1257 / FGSC 987): gdh-1 (P00365)
- Peptoniphilus asaccharolyticus (Peptostreptococcus asaccharolyticus): P28997
- Porphyromonas gingivalis (strain ATCC 33277 / DSM 20709 / CIP 103683 / JCM 12257 / NCTC 11834 / 2561): gdh (B2RKJ1)
- Porphyromonas gingivalis (strain ATCC BAA-308 / W83): gdh (P0C934)
- Pseudomonas aeruginosa (strain ATCC 15692 / DSM 22644 / CIP 104116 / JCM 14847 / LMG 12228 / 1C / PRS 101 / PAO1): gdhB (Q9HZE0)
- Pyrobaculum calidifontis (strain DSM 21063 / JCM 11548 / VA1): Pcal_1031 (A3MUY9)
- Saccharomyces cerevisiae (strain ATCC 204508 / S288c) (Baker's yeast): GDH2 (P33327)
- Schizosaccharomyces pombe (strain 972 / ATCC 24843) (Fission yeast): gdh2 (Q9USN5)
- Staphylococcus aureus (strain COL): gluD (Q5HHC7)
- Staphylococcus aureus (strain MRSA252): gluD (Q6GID0)
- Staphylococcus aureus (strain MSSA476): gluD (Q6GAW8)
- Staphylococcus aureus (strain MW2): gluD (Q7A1B9)
- Staphylococcus aureus (strain Mu50 / ATCC 700699): gluD (Q99VD0)
- Staphylococcus aureus (strain N315): gluD (Q7A6H8)
- Thunnus thynnus (Atlantic bluefin tuna) (Scomber thynnus): P20016
